MNXR99687: Ley glycolipid exchange

Reaction: Ley glycolipid [side 1] = Ley glycolipid [side 2]
Mass and charge balanced. Transport between compartments.

The same reaction in each source database:
- BiGG EX_fucfuc12gal14acglcgalgluside_cho_e (Ley glycolipid exchange): Ley glycolipid [model boundary] = Ley glycolipid [extracellular]
- BiGG FUCFUC12GAL14ACGLCGALGLUSIDEte_cho (Blood group intracellular transport): Ley glycolipid [cytosol] = Ley glycolipid [extracellular]
- BiGG FUCFUC12GAL14ACGLCGALGLUSIDEtg_cho (Blood group intracellular transport): Ley glycolipid [cytosol] = Ley glycolipid [Golgi]
